SNRPD3 (small nuclear ribonucleoprotein D3 polypeptide 18kDa)
Signalling relations curated in SPIKE. Organism: Homo sapiens.

- Member of: snRNP Sm core complex (complex); U7 snRNP-specific Sm core complex (complex)
- Interacts with: GEMIN5 (Y2H) [PMID 17145710]; SF3A2 [PMID 17332742]; STRAP [PMID 15848170]; LSM3 (Y2H) [PMID 17145710]; PRDM1 (IP) [PMID 16713569]; SNRPG (Y2H) [PMID 9417867]; LSM7 (Y2H) [PMID 17145710]